Reaction: 2 H+ + 2 NADPH + Methyl red <-> 2 NADP+ + Anthranilate + N,N-Dimethyl-1,4-phenylenediamine (SABIO-RK)

Bacillus sp.: azobenzene reductase (EC 1.7.1.6), azr (Q9FAW5). Source: Expression and characterization of the genes encoding azoreductases from Bacillus subtilis and Geobacillus stearothermophilus (PMID 16861800).
  H+ + NADPH + Methyl red => NADP+ + N,N-Dimethyl-1,4-phenylenediamine + Anthranilate; rate law Michaelis-Menten; recombinant; pH 7.5, 25 °C; kcat 3.3 s^-1, Vmax 0.0001733 mol s^-1 g^-1, concentration(NADPH) 0.0005 M, concentration(Methyl red) 5e-06 to 0.0001 M, Km(Methyl red) 0.000395 M, concentration(unknown compound) 0.004 mg/ml
Bacillus subtilis: azobenzene reductase (EC 1.7.1.6), azr (Q8RR38). Source: Expression and characterization of the genes encoding azoreductases from Bacillus subtilis and Geobacillus stearothermophilus (PMID 16861800).
  Methyl red + H+ + NADPH => Anthranilate + NADP+ + N,N-Dimethyl-1,4-phenylenediamine; rate law Michaelis-Menten; recombinant; pH 7.5, 25 °C; concentration(NADPH) 0.0005 M, concentration(unknown compound) 0.004 mg/ml, concentration(Methyl red) 5e-06 to 0.0001 M, kcat 3.79 s^-1, Km(Methyl red) 9.17e-05 M, Vmax 0.0002 mol s^-1 g^-1
Enterococcus faecalis: azobenzene reductase (EC 1.7.1.6).
  H+ + NADPH + Methyl red => N,N-Dimethyl-1,4-phenylenediamine + Anthranilate + NADP+; rate law Michaelis-Menten; pH 7.2; Km(NADPH) 1.5e-05 ± 3e-06 M, concentration(NADPH) 0.0005 M, Vmax 0.0005333 ± 8.333e-05 mol s^-1 g^-1, concentration(Methyl red) 2e-05 M, concentration(Reduced FMN) 2e-05 M
Geobacillus stearothermophilus: azobenzene reductase (EC 1.7.1.6), azr (Q8RR37). Source: Expression and characterization of the genes encoding azoreductases from Bacillus subtilis and Geobacillus stearothermophilus (PMID 16861800).
  Methyl red + H+ + NADPH => N,N-Dimethyl-1,4-phenylenediamine + Anthranilate + NADP+; rate law Michaelis-Menten; recombinant; pH 7.5, 25 °C; concentration(NADPH) 0.0005 M, Vmax 0.0002183 mol s^-1 g^-1, concentration(Methyl red) 5e-06 to 0.0001 M, Km(Methyl red) 0.000134 M, concentration(unknown compound) 0.004 mg/ml, kcat 4.13 s^-1
Staphylococcus aureus: azobenzene reductase (EC 1.7.1.6), azo1 (Q50H63). Source: Biochemical and molecular characterization of an azoreductase from Staphylococcus aureus, a tetrameric NADPH-dependent flavoprotein (PMID 15870453).
  H+ + Methyl red + NADPH => Anthranilate + N,N-Dimethyl-1,4-phenylenediamine + NADP+; cofactor Riboflavin-5-phosphate; rate law Michaelis-Menten; recombinant; pH 7.1, 23 °C; concentration(NADPH) 0.0004 M, concentration(Methyl red) 5e-06 to 4e-05 M, Km(Methyl red) 5.7e-05 M, Vmax 6.833e-06 mol s^-1 g^-1
  H+ + NADPH + Methyl red => Anthranilate + N,N-Dimethyl-1,4-phenylenediamine + NADP+; cofactor Riboflavin-5-phosphate; rate law Michaelis-Menten; recombinant; pH 7.1, 23 °C; Km(NADPH) 7.4e-05 M, concentration(NADPH) 5e-05 to 0.0004 M, concentration(Methyl red) 4e-05 M, Vmax 6.5e-06 mol s^-1 g^-1